One carbon pool by folate in an organism that the file does not name
Subsystem of Published model iRS605_fixed, a genome-scale metabolic model of an organism that the file does not name. It holds 1 reaction.
The model file names no subsystems; reactions are grouped by the subsystem or pathway that their identifiers have in BiGG, VMH, KEGG or MetaCyc, so a group may be only a fragment of its pathway.

1. glycine cleavage complex (GCCb), EC 2.1.2.10
   S-Aminomethyldihydrolipoylprotein + 5,6,7,8-Tetrahydrofolate -> Dihydrolipolprotein + 5,10-Methylenetetrahydrofolate + Ammonium  (cytosol)